Participants:
- all-trans-hexaprenyl diphosphate [all-trans-hexaprenyl diphosphate(3−)]: CHEBI:58179; formula C30H49O7P2, charge -3; SMILES CC(C)=CCC/C(C)=C/CC/C(C)=C/CC/C(C)=C/CC/C(C)=C/CC/C(C)=C/COP(=O)([O-])OP(=O)([O-])[O-]
- 4-aminobenzoate: CHEBI:17836; formula C7H6NO2, charge -1; SMILES Nc1ccc(C(=O)[O-])cc1
- 4-amino-3-(all-trans-hexaprenyl)benzoate [4-amino-3-all-trans-hexaprenylbenzoate]: CHEBI:142618; formula C37H54NO2, charge -1; SMILES CC(C)=CCC/C(C)=C/CC/C(C)=C/CC/C(C)=C/CC/C(C)=C/CC/C(C)=C/Cc1cc(C(=O)[O-])ccc1N
- diphosphate [diphosphate(3−)]: CHEBI:33019; formula HO7P2, charge -3; SMILES O=P([O-])([O-])OP(=O)([O-])O
Reaction SMILES (left to right): CC(C)=CCC/C(C)=C/CC/C(C)=C/CC/C(C)=C/CC/C(C)=C/CC/C(C)=C/COP(=O)([O-])OP(=O)([O-])[O-].NC1=CC=C(C(=O)[O-])C=C1>>CC(C)=CCC/C(C)=C/CC/C(C)=C/CC/C(C)=C/CC/C(C)=C/CC/C(C)=C/CC1=CC(C(=O)[O-])=CC=C1N.O=P([O-])([O-])OP(=O)([O-])O
Status: approved, chemically balanced.

Literature: PMID:20534343

These participants make up RHEA:58388: all-trans-hexaprenyl diphosphate + 4-aminobenzoate = 4-amino-3-(all-trans-hexaprenyl)benzoate + diphosphate
Cross-references: MetaCyc RXN-14291
